Biosynthesis/ acquisition of methionine/ S-adenosylmethionine

Organism: Bacillus subtilis 168
Source: SubtiWiki functional category

Genes and their functions:
- hom (BSU_32260): biosynthesis of methionine and threonine
   product: homoserine dehydrogenase (NADPH)
   EC: 1.1.1.3
   reaction: L-aspartate 4-semialdehyde + NAD(P)H+H+ => L-homoserine + NAD(P)+ [PMID 6786715]
   cofactors: NADPH [PMID 6786715]
- luxS (BSU_30670): methionine salvage
   product: S-ribosylhomocysteine lyase
   EC: 4.4.1.21
   reaction: S-(5-deoxy-D-ribos-5-yl)-L-homocysteine => (S)-4,5-dihydroxypentane-2,3-dione + L-homocysteine (according to UniProt)
   effectors: subject to feedback inhibition [PMID 19258532]
- metA (BSU_21910): biosynthesis of methionine
   product: homoserine O-succinyltransferase
   EC: 2.3.1.46
   reaction: acetyl-CoA + L-homoserine => CoA + O-acetyl-L-homoserine (according to UniProt)
- metC (BSU_11880): biosynthesis of methionine
   product: cystathionine beta-lyase
   EC: 4.4.1.8
   reaction: H2O + L,L-cystathionine => L-homocysteine + NH4+ + pyruvate (according to UniProt); S-substituted L-cysteine + H2O => thiol + NH4+ + pyruvate (according to UniProt)
   cofactors: PLP (according to UniProt)
   localization: cytoplasm (according to Swiss-Prot)
- metE (BSU_13180): biosynthesis of methionine
   product: methionine synthase
   EC: 2.1.1.14
   reaction: 5-methyltetrahydropteroyltri-L-glutamate + L-homocysteine => L-methionine + tetrahydropteroyltri-L-glutamate (according to UniProt)
   modification: phosphorylated on ser/ thr/ tyr [PMID 17726680], S-cysteinylation after diamide stress (C719) [PMID 17611193]; Cys719 and Cys730 are S-bacillithiolated by NaOCl stress in B. subtilis and other Bacillus species [PMID 21749987] [PMID 22938038]; MetE is generally most strongly S-bacillithiolated by NaOCl stress in B. subtilis and other Bacillus species [PMID 21749987] [PMID 22938038]
- metI (BSU_11870): biosynthesis of methionine
   product: O-succinylhomoserine lyase (L-cysteine, H2S, methanethiol, elimination)
   reaction: L-cysteine + O-acetyl-L-homoserine => acetate + H+ + L,L-cystathionine (according to UniProt); hydrogen sulfide + O-acetyl-L-homoserine => acetate + L-homocysteine (according to UniProt)
   cofactors: PLP (according to UniProt)
- metK (BSU_30550): S-adenosylmethionine synthesis
   product: S-adenosylmethionine synthetase
   EC: 2.5.1.6
   reaction: ATP + H2O + L-methionine => diphosphate + phosphate + S-adenosyl-L-methionine (according to UniProt)
   essential: yes
- metN (BSU_32750): methionine uptake
   product: methionine ABC transporter (ATP-binding protein)
   EC: 3.6.3.-
   localization: associated to the cell membrane, via metP [PMID 10092453, 18763711]
- metP (BSU_32740): methionine uptake
   product: methionine ABC transporter, permease
   reaction: uptake of methionine
   localization: cell membrane [PMID 10092453]
- metQ (BSU_32730): methionine uptake
   product: methionine ABC transporter (binding lipoprotein)
   reaction: binding of external methionine
   localization: associated to the cell membrane, via metP [PMID 10092453, 18763711]; extracellular (signal peptide) [PMID 18957862],  lipid modification as retention signal
- mtnA (BSU_13550): methionine salvage
   product: 5-methylthioribose-1-phosphate isomerase
   EC: 5.3.1.23
   reaction: S-methyl-5-thio--D-ribose 1-phosphate => 5-methylsulfanyl-D-ribulose 1-phosphate (according to UniProt)
   modification: phosphorylated on Arg-80 and Arg-298 [PMID 22517742]
- mtnB (BSU_13610): methionine salvage
   product: methylthioribulose-1-phosphate dehydratase
   EC: 4.2.1.109
   reaction: 5-methylsulfanyl-D-ribulose 1-phosphate => 5-methylsulfanyl-2,3-dioxopentyl phosphate + H2O (according to UniProt)
- mtnD (BSU_13620): methionine salvage
   product: 1,2,-dihydroxy-3-keto-5-methylthiopentene dioxygenase
   reaction: 1,2-dihydroxy-5-(methylsulfanyl)pent-1-en-3-one + O2 => 3-(methylsulfanyl)propanoate + CO + formate + 2 H+ (according to UniProt); 1,2-dihydroxy-5-(methylsulfanyl)pent-1-en-3-one + O2 => 4-methylsulfanyl-2-oxobutanoate + formate + 2 H+ (according to UniProt)
- mtnE (BSU_13580): methionine salvage
   product: glutamine transaminase
   reaction: 2-ketomethylthiobutyrate + glutamine -- 2-ketoglutaramate + methionine [PMID 24837359]
   cofactors: PLP
- mtnK (BSU_13560): methionine salvage
   product: 5-methylthioribose kinase
   EC: 2.7.1.100
   reaction: ATP + S-methyl-5-thio-D-ribose => ADP + H+ + S-methyl-5-thio--D-ribose 1-phosphate (according to UniProt)
   modification: phosphorylated on Arg-80 OR Arg-82 and Arg-365 [PMID 22517742]
   localization: membrane associated [PMID 18763711]
- mtnN (BSU_27270): methionine salvage
   product: methylthioadenosine nucleosidase
   EC: 3.2.2.9
   reaction: H2O + S-adenosyl-L-homocysteine => adenine + S-(5-deoxy-D-ribos-5-yl)-L-homocysteine (according to UniProt); H2O + S-methyl-5'-thioadenosine => adenine + S-methyl-5-thio-D-ribose (according to UniProt)
- mtnU (BSU_13570): methionine salvage
   product: omega-amidase
   reaction: 2-ketoglutaramate + H2O --→ 2-oxoglutarate + NH3 [PMID 24837359]
- mtnW (BSU_13590): methionine salvage
   product: 2,3-diketo-5-methylthiopentyl-1-phosphate enolase
   reaction: 5-methylsulfanyl-2,3-dioxopentyl phosphate => 2-hydroxy-5-methylsulfanyl-3-oxopent-1-enyl phosphate (according to UniProt)
- mtnX (BSU_13600): methionine salvage
   product: 2-hydroxy-3-keto-5-methylthiopentenyl-1-phosphate phosphatase
   reaction: 2-hydroxy-5-methylsulfanyl-3-oxopent-1-enyl phosphate + H2O => 1,2-dihydroxy-5-(methylsulfanyl)pent-1-en-3-one + phosphate (according to UniProt)
- patB (BSU_31440): biosynthesis of methionine
   product: cystathione-beta-lyase
   EC: 4.4.1.8
   reaction: H2O + L,L-cystathionine => L-homocysteine + NH4+ + pyruvate (according to UniProt)
   cofactors: PLP (according to UniProt)

Parent categories: Metabolism > Amino acid/ nitrogen metabolism > Biosynthesis/ acquisition of amino acids
